ORF1ab
SARSCoV2, PhosphoSitePlus regulatory sites

UniProt: YP_009725304

Modified sites with a known effect (2):
- K58 ubiquitylation: LKWARFPkSDGTGTI | function: protein degradation | note: K58R significantly decreased K48-linked and total ubiquitination activity;  K58 is responsible for NSP9 degradation, MID1 was involved in the K48-linked ubiquitination of NSP9 at K58 | PMID 37854611
- K97 ubiquitylation: MLFTMLRkLDNDALN | function: protein degradation | note: inhibits SARS-CoV-2 replication, and can degrade NSP8 from coronaviruses of other species | PMID 38275298
